Automatic matches of the figure's words to Homo sapiens gene names (unchecked): STAT3, SOCS3, SOCS1, CD4
Automatic matches of the figure's words to Mus musculus gene names (unchecked): Stat3, Socs3, Socs1, Cd4

Caption: Signaling cascade of IL-6. Interleukin (IL)-6 activates a signal cascade via three modes of receptor–ligand interaction. (A) Classical signaling. IL-6 binds to its receptor, IL-6Rα, then activates an intracellular signal transduction pathway via glycoprotein130 (gp130) dimerization. (B) Trans-signaling. IL-6R also exists as a secreted form (sIL-6Rα). sIL-6Rα binds to IL-6, and the resulting complex binds to gp130 on endothelial cells or synovial fibroblasts. (C) Trans presentation. Circulating IL-6 binds to IL-6Rα expressed on dendritic cells, and then the IL-6/IL-6Rα complex binds to gp130 expressed on CD4+ T cells. The IL-6/IL-6Rα complex binds gp130 to form a gp130 homodimer, thus activating Janus kinase (JAK). JAK activates the signal transducer and activator of transcription (STAT) family transcription factors, mainly STAT3, and src homology region 2 domain-containing phosphatase 2 (SHP-2). JAK phosphorylates STAT3 to form a homodimer, which then translocates to the nucleus where it functions as a transcription factor. JAK also activates the extracellular signal-regulated kinase (ERK)/mitogen-activated protein kinase (MAPK) pathway through SHP-2. STAT3 induces suppressor of cytokine signaling1 (SOCS1) and SOCS3; SOCS1 inhibits JAK directly, and SOCS3 inhibits gp130. Promising therapeutic targets are indicated with an asterisk. In addition to a JAK inhibitor, an inhibitor of STAT, and a substrate that would regulate the level of SOCS expression could be therapeutic targets.
Paper: Cytokine Networks in the Pathogenesis of Rheumatoid Arthritis. Naoki Kondo, et al. Int J Mol Sci. 2021 Oct;22(20):10922. PMC8539723, F3
Pathway figure: Cytokine Networks in the Pathogenesis of Rheumatoid Arthritis
